# CSN1S1
Organism: Homo sapiens
Modification: phosphorylation
Protein name: Alpha-S1-casein

Substrates and sites (the sources may list a subunit or partner of the modifying enzyme):
1. RELA: Ser529 [SIGNOR; PMID 21232017]